methyl acrylate
Homo sapiens, Comparative Toxicogenomics Database, MeSH C035956

Effects on cell and tissue processes:
- methyl acrylate promotes the reaction [Acrylamide results in increased cell death], in Astrocytes, Cell Line, Tumor (PMID 27288850)
- methyl acrylate results in increased cell death, in Astrocytes, Cell Line, Tumor (PMID 27288850)
